C21-steroid hormone metabolism in Oryctolagus cuniculus (Rabbit)

Class: Lipid metabolism

Member: Cholesterol side-chain cleavage enzyme, mitochondrial, gene CYP11A1, UniProt Q28827, EC 1.14.15.6
  6 reduced [adrenodoxin] + cholesterol + 3 O2 + 6 H(+) => 4-methylpentanal + pregnenolone + 6 oxidized [adrenodoxin] + 4 H2O [RHEA:35739]
  2 reduced [adrenodoxin] + cholesterol + O2 + 2 H(+) => (22R)-hydroxycholesterol + 2 oxidized [adrenodoxin] + H2O [RHEA:34335]
  (22R)-hydroxycholesterol + 2 reduced [adrenodoxin] + O2 + 2 H(+) => (20R,22R)-20,22-dihydroxycholesterol + 2 oxidized [adrenodoxin] + H2O [RHEA:34339]
  (20R,22R)-20,22-dihydroxycholesterol + 2 reduced [adrenodoxin] + O2 + 2 H(+) => 4-methylpentanal + pregnenolone + 2 oxidized [adrenodoxin] + 2 H2O [RHEA:34343]
  Cofactors: heme
  Location: Mitochondrion inner membrane; Peripheral membrane protein
  Evidence for the pathway: by similarity
